Compound: Avermectin A1a
KEGG compound C11984

Properties:
  Formula: C49H74O14
  Exact mass: 886.5079
  Mol weight: 887.10
  Sequence: 0 2mk  1 Mtd  2 Man  3 Mak  4 Mak  5 Mad  6 Mtk  7 Mtd  8 Mad 9 Mtn  10 Man  11 Mtd  12 Man
  Type: PK
  Organism: Actinomycetes; Streptomyces avermitilis
  Gene: 0-2 aveA1 [sma:SAV_938]; 3-6 aveA2 [sma:SAV_939]; 7-9 aveA3 [sma:SAV_942]; 10-12 aveA4 [sma:SAV_943]

Reactions:
  Avermectin A1a monosaccharide + dTDP-L-oleandrose <=> Avermectin A1a + dTDP (R06491, EC 2.4.1.-)

Pathways:
  Biosynthesis of 12-, 14- and 16-membered macrolides (map00522)
  Type I polyketide structures (map01052)
  Metabolic pathways (map01100)
  Biosynthesis of secondary metabolites (map01110)

Modules:
  Avermectin biosynthesis, 2-methylbutanoyl-CoA/isobutyryl-CoA => 6,8a-Seco-6,8a-deoxy-5-oxoavermectin 1a/1b aglycone => avermectin A1a/B1a/A1b/B1b (M00777)

Classification:
  Lipids > PK  Polyketides > PK04 Macrolides and lactone polyketides
  Secondary metabolites in pathway maps [br08011.html] > Biosynthetic pathways and modules of secondary metabolites

Cross-references:
  CAS: 65195-51-9
  PubChem: 14145
  ChEBI: 29522
  LIPIDMAPS: LMPK04000025
  J-GLOBAL: J91.849K
